Phosphatidylethanolamine and phosphatidylserine metabolism

Organism: Cryptosporidium hominis TU502
Source: Library of Apicomplexan Metabolic Pathways (LAMP)

Phospholipids are crucial components of the cell membrane bilayers. Most of these phospholipids are composed of a diglyceride (diacylglycerol) moiety, a phosphate group and a simple organic molecule such as choline, serine or ethanolamine. The anionic phosphate groups and polar groups such as choline form the hydrophilic heads and the fatty acid chains in diacylglycerol form the hydrophobic tails in the membrane bilayer. Phosphatidic acids with ethanolamine and serine attached are referred to as phosphatidylethanolamine (cephalin) and phosphatidylserine respectively. Phosphatidylethanolamine is found in all living cells and it is the principal phospholipid in bacteria.
The apicomplexan parasites, Plasmodium falciparum and Toxoplasma gondii can de novo synthesise phospholipids such as phosphatidylcholine, phosphatidylethanolamine and phosphatidylserine from choline, ethanolamine and serine respectively [1, 2]. The measurement of activities of enzymes catalysing phosphatidylserine and phosphatidylethanolamine synthesis suggested that phosphatidylserine synthase in T. gondii catalyses the reaction via base (simple molecule group) exchange and the activity is dependent on ca2+ and phospholipids rather than on CDP-diacylglycerol. In addition, the inclusion of phosphatidylethanolamine in reaction has led to 6-8 fold increase in phosphatidylserine synthesis. This suggests that phosphatidylethanolamine provides phosphatidyl moiety and the enzyme replaces ethanolamine residue with serine leading to base-exchange based phosphatidylserine biosynthesis [2].
The analysis of Cryptosporidium genomes showed that they can also de novo synthesise phosphatidylethanolamine and phosphatidylserine. The enzymes which belong to the catabolism branch of phosphatidylethanolamine metabolism and cardiolipin biosynthesis present in T. gondii are also present in Cryptosporidia. The only exception which is present in T. gondii and absent in Cryptosporidia is phosphatidylethanolamine N-methyltransferase (2.1.1.17, produces monomethyl-phosphatidylethanolamine).

Sources and fates of metabolites:
- substrate Ethanolamine, from Host
- substrate Fatty acid, from Fatty acid elongation in the cytosol, Fatty acid elongation in the ER, Host
- product Cardiolipin, used in Inner mitochondrial membrane
- substrate Glycerol-3P, from Glycolysis, Phosphatidylcholine metabolism
- product Triacylglycerol, used in Recycling of phospholipids, Storage in lipid bodies
- substrate Serine, from Host
- substrate S-adenosylmethionine, from Methionine metabolism
- product S-adenosylhomocysteine, used in Methionine metabolism

Enzymes:
- Glycerol-3-phosphate O-acyltransferase; EC Number: 2.3.1.15; Gene id: Chro.60161
- Diacylglycerol O-acyltransferase; EC Number: 2.3.1.20; Gene id: Chro.20121
- Diacylglycerol O-acyltransferase; EC Number: 2.3.1.20; Gene id: Chro.60038
- 1-Acylglycerol-3-phosphate O-acyltransferase; EC Number: 2.3.1.51; Gene id: Chro.80165
- Diacylglycerol kinase; EC Number: 2.7.1.107; Gene id: Chro.30302
- Diacylglycerol kinase; EC Number: 2.7.1.107; Gene id: Chro.40493
- Ethanolamine kinase; EC Number: 2.7.1.82; Gene id: Chro.50319
- Ethanolamine-phosphate cytidylyltransferase; EC Number: 2.7.7.14; Gene id: Chro.70332
- Phosphatidate cytidylyltransferase; EC Number: 2.7.7.41; Gene id: Chro.70059
- Cardiolipin synthetase; EC Number: 2.7.8.-; Gene id: Chro.30333
- Ethanolaminephosphotransferase; EC Number: 2.7.8.1; Gene id: Chro.40314
- L-serine-phosphatidylethanolamine phosphatidyltransferase; EC Number: 2.7.8.29; Gene id: Chro.10133
- CDP-diacylglycerol-glycerol-3-phosphate 3-phosphatidyltransferase; EC Number: 2.7.8.5; Gene id: Chro.20123
- Phospholipase A2; EC Number: 3.1.1.4; Gene id: Chro.70299
- Phospholipase A2; EC Number: 3.1.1.4; 3.1.1.3; Gene id: Chro.20432
- Phosphatidylglycerophosphatase; EC Number: 3.1.3.27; Gene id: Missing in annotation
- Phospholipase C; EC Number: 3.1.4.3; Gene id: Chro.40288
- Glycerophosphodiester phosphodiesterase; EC Number: 3.1.4.46; Gene id: Chro.50344
- Phosphatidylserine decarboxylase; EC Number: 4.1.1.65; Gene id: Chro.30247
- Acyl-CoA synthetase; EC Number: 6.2.1.3; Gene id: Chro.30084
- Acyl-CoA synthetase; EC Number: 6.2.1.3; Gene id: Chro.40386
- Acyl-CoA synthetase; EC Number: 6.2.1.3; Gene id: Chro.50052
- Acyl-CoA binding protein; EC Number: none; Gene id: Chro.10136
- MSF-1; EC Number: none; Gene id: Chro.50244
